Pathway figure: Activation of inflammatory pathway mediated through NFKB by life-style related factors such as tobacco, stress, dietary agents, obesity, alcohol, infectious agents, irradiation and environmental stimuli that account for as much as 95% of all cancers
Paper: Inflammation and Cancer: How Friendly Is the Relationship For Cancer Patients?. Bharat B. Aggarwal, et al. Curr Opin Pharmacol. ;9(4):351-369. PMC2730981, F1

Caption: Activation of inflammatory pathway mediated through NF-κB by life-style related factors such as tobacco, stress, dietary agents, obesity, alcohol, infectious agents, irradiation and environmental stimuli that account for as much as 95% of all cancers. Suppression of inflammatory pathway by life style –related agents such as vegetables, fruits, legumes, grains, spices and exercise (such as Yoga), is indicated.
